A KEGG ortholog group

Functional classification
  KEGG Orthology (KO) > Brite Hierarchies > Protein families: signaling and cellular processes > GTP-binding proteins
  GTP-binding proteins > Small (monomeric) G-proteins > Ras Family > Rit

This ortholog is Ras-like without CAAX 2.
KEGG ortholog K07833
Symbol: RIT2, RIN

Genes in model organisms
  Homo sapiens (human): RIT2
  Mus musculus (house mouse): Rit2
  Rattus norvegicus (rat): Rit2

References
  Lee CH et al. Rin, a neuron-specific and calmodulin-binding small G-protein, and Rit define a novel subfamily of ras proteins. J Neurosci 16:6784-94 (1996) PMID:8824319
